# NFX1 (nuclear transcription factor, X-box binding 1)

Organism: Homo sapiens
Source: CollecTRI
Content: signed transcription factor to target gene interactions collected from curated and text-mined resources

Activated targets (1):
- TERT (telomerase reverse transcriptase): ExTRI, GEREDB, SIGNOR; PMID 15371341, 17267499, 18505829, 19369336, 20739528

Repressed targets (1):
- HLA-DRA (major histocompatibility complex, class II, DR alpha): ExTRI, SIGNOR; PMID 7964459

Targets with no sign in the literature, counted as activated by default (3):
- HLA-E (major histocompatibility complex, class I, E): ExTRI; PMID 12047746
- NFKB1 (nuclear factor kappa B subunit 1): ExTRI; PMID 20739528
- FGFR1 (fibroblast growth factor receptor 1): ExTRI; PMID 18505829
